Relations of Homo sapiens ACTG1P20 in Comparative Toxicogenomics Database, through Pathway Commons

ACTG1P20 is affected by dexamethasone [PMID 25047013].